Organism: Rattus norvegicus
Source: CORUM
Purification: coimmunoprecipitation;  cosedimentation through density gradients;  fluorescence technologies
Reference: PMID 11884402

Subunits (5):
- Padi2 (peptidyl arginine deiminase 2): Protein-arginine deiminase type-2 
- Erp29 (endoplasmic reticulum protein 29): Endoplasmic reticulum resident protein 29 
- Hsp90b1 (heat shock protein 90 beta family member 1): Glucose-regulated protein 94
- Hspa5 (heat shock protein family A (Hsp70) member 5): 78 kDa glucose-regulated protein 
- Tg (thyroglobulin): Thyroglobulin 

Complex: Thyroglobulin folding complex (Tg, Hspa5, Pdi, Erp29, Grp94)
Functions: protein stabilization; protein folding
